MNXR139622: 2-dehydro-3-deoxy-D-gluconate D-glyceraldehyde-lyase (pyruvate-forming)

Reaction: pyruvate (MNXM23) + D-glyceraldehyde (MNXM435) = 2-dehydro-3-deoxy-D-gluconate (MNXM440)
Mass and charge balanced.
Compounds:
- pyruvate (MNXM23; chebi:15361), C3H3O3, charge -1, SMILES CC(=O)C(=O)[O-]
- D-glyceraldehyde (MNXM435; chebi:17378), C3H6O3, charge 0, SMILES O=C[C@H](O)CO
- 2-dehydro-3-deoxy-D-gluconate (MNXM440; chebi:57990), C6H9O6, charge -1, SMILES O=C([O-])C(=O)C[C@H](O)[C@H](O)CO
EC numbers: 4.1.2.-; 4.1.2.51 (2-dehydro-3-deoxy-D-gluconate aldolase); 4.1.2.55 (2-dehydro-3-deoxy-phosphogluconate/2-dehydro-3-deoxy-6-phosphogalactonate aldolase)

The same reaction in each source database:
- KEGG R08570 (2-dehydro-3-deoxy-D-gluconate D-glyceraldehyde-lyase (pyruvate-forming)): 2-Dehydro-3-deoxy-D-gluconate <=> D-Glyceraldehyde + Pyruvate
- MetaCyc DHDOGALDOL-RXN: 2-dehydro-3-deoxy-D-gluconate <=> D-glyceraldehyde + pyruvate
- Rhea 35583: 2-dehydro-3-deoxy-D-gluconate = D-glyceraldehyde + pyruvate
- SABIO-RK 13633: Pyruvate + D-Glyceraldehyde = 2-Dehydro-3-deoxy-D-gluconate
- SABIO-RK 7075: 2-Keto-3-deoxy-D-gluconate = Pyruvate + D-Glyceraldehyde
- ModelSEED rxn15750 (R08570; 2-dehydro-3-deoxy-D-gluconate D-glyceraldehyde-lyase (pyruvate-forming)): 2-keto-3-deoxygluconate = Pyruvate + D-Glyceraldehyde
- ModelSEED rxn32049 (2-dehydro-3-deoxy-D-gluconate D-glyceraldehyde-lyase (pyruvate-forming); rxn1006_p): 2-keto-3-deoxygluconate = Pyruvate + D-Glyceraldehyde
- ModelSEED rxn32050 (2-dehydro-3-deoxy-D-gluconate D-glyceraldehyde-lyase (pyruvate-forming); rxn1006_m): 2-keto-3-deoxygluconate = Pyruvate + D-Glyceraldehyde
